sarcosine reductase
EC 1.21.4.3
Class: Oxidoreductases > Catalysing the reaction X-H + Y-H = X-Y > With a disulfide as acceptor
Systematic name: acetyl-phosphate methylamine:thioredoxin disulfide oxidoreductase (N-methylglycine-forming)

[Reaction]
- acetyl phosphate + methylamine + thioredoxin disulfide + H2O = N-methylglycine + phosphate + thioredoxin

[Reactions in KEGG]
- Acetyl phosphate + Methylamine + Thioredoxin disulfide + H2O <=> Sarcosine + Orthophosphate + Thioredoxin (R07227)

[Substrates]
- acetyl phosphate; methylamine; thioredoxin disulfide; H2O

[Products]
- N-methylglycine; phosphate; thioredoxin

[Comment]
- The reaction is observed only in the direction of sarcosine reduction. The enzyme from Eubacterium acidaminophilum consists of subunits A, B and C. Subunit B contains selenocysteine and a pyruvoyl group, and is responsible for sarcosine binding and methylamine release. Subunit A, which also contains selenocysteine, is reduced by thioredoxin, and is needed to convert the carboxymethyl group into a ketene equivalent, in turn used by subunit C to produce acetyl phosphate. Only subunit B distinguishes this enzyme from EC 1.21.4.2 (glycine reductase) and EC 1.21.4.4 (betaine reductase).

[Orthologs]
- glycine/sarcosine/betaine reductase complex component A (grdA, K10670)
- sarcosine reductase complex component B subunit beta (grdF, K21584)
- sarcosine reductase complex component B subunit alpha (grdG, K21583)
- glycine/sarcosine/betaine reductase complex component C subunit alpha (grdD, K21576)
- glycine/sarcosine/betaine reductase complex component C subunit beta (grdC, K21577)

[History]
- EC 1.21.4.3 created 2003

[References]
- Wagner M et al. Substrate-specific selenoprotein B of glycine reductase from Eubacterium acidaminophilum. Biochemical and molecular analysis. Eur J Biochem 260:38-49 (1999) PMID:10091582
- Hormann K and Andreesen JR. Reductive cleavage of sarcosine and betaine by Eubacterium acidaminophilum via enzyme systems different from glycine reductase. Arch Microbiol 153:50-59 (1989)
